# khtS to khtU operon

Organism: Bacillus subtilis 168
Source: SubtiWiki

Genes in order:
1. khtS (BSU_09870): modulator of KhtU activity
2. khtT (BSU_09860): K+/H+ antiporter for K+ efflux
3. khtU (BSU_09850): K+/H+ antiporter for K+ efflux
